Curated chemical-gene interactions, Comparative Toxicogenomics Database
Organism: Mus musculus

Effects on cell and tissue processes:
- [Sodium Nitrite affects the susceptibility to the compound] inhibits the reaction [Cyanides results in increased negative regulation of cytochrome-c oxidase activity], in Brain, Mitochondria (PMID 21751223)
- the compound results in increased negative regulation of cytochrome-c oxidase activity, in Brain, Mitochondria (PMID 21751223)

Compound: thiotaurine (MeSH C514237)
